Organism: Mus musculus
Source: TRRUST v2
Content: regulatory links found by sentence-based text mining and checked by hand

Repressed targets (1):
- Myod1 (myogenic differentiation 1): PMID 11751456

Transcription factor: Tax1bp3 (Tax1 (human T cell leukemia virus type I) binding protein 3)
